Pathway: L-proline biosynthesis
Organism: Escherichia coli (strain UTI89 / UPEC)

Class: Amino-acid biosynthesis

Sub-pathway: L-glutamate 5-semialdehyde from L-glutamate
Step 1 of 2: Glutamate 5-kinase, gene proB (UTI89_C0283), UniProt Q1RFS8, EC 2.7.2.11
  L-glutamate + ATP = L-glutamyl 5-phosphate + ADP [RHEA:14877]
  Location: Cytoplasm
  Function: Catalyzes the transfer of a phosphate group to glutamate to form L-glutamate 5-phosphate.
  Evidence for the pathway: by sequence model
Step 2 of 2: Gamma-glutamyl phosphate reductase, gene proA (UTI89_C0284), UniProt Q1RFS7, EC 1.2.1.41
  L-glutamate 5-semialdehyde + phosphate + NADP(+) = L-glutamyl 5-phosphate + NADPH + H(+) [RHEA:19541]
  Location: Cytoplasm
  Evidence for the pathway: by sequence model
